Possible Homo sapiens genes, matched automatically to the figure's text: TLR1, TLR2, TLR6, TLR4, TLR5, MYD88, TLR8, TLR9, IH, TRAF6, TLR7

Caption: The interaction between TLRs and MTB infection. TLRs play a vital role in TB infection. Toll-like receptors are divided into plasma membrane-anchored TLRs and endosomal TLRs according to the localization of TLR proteins. As TLRs are activated, they activate downstream IRAK, TNFR and TRAF-6 through the MyD88-dependent signaling pathway, further activating NF-kB and AP-1 and producing a series of inflammatory reactions.
Paper: Emerging advances in identifying signal transmission molecules involved in the interaction between Mycobacterium tuberculosis and the host. Yue Wang, et al. Front Cell Infect Microbiol. 2022;12:956311. PMC9359464, F4
Pathway figure: Emerging advances in identifying signal transmission molecules involved in the interaction between Mycobacterium tuberculosis and the host
